Organism: Homo sapiens

Regulation collected from pathway and interaction resources:
- AR (Androgen receptor) regulates transcription of [this gene product] [HTRIdb; PMID 20610535]

Intercellular roles and location: intracellular, transmembrane

Target: SH3TC2
Identifier: Q8TF17
Protein name: SH3 domain and tetratricopeptide repeat-containing protein 2